MNXR120800: phenolphthiocerol/phthiocerol/phthiodiolone dimycocerosyl transferase

Reaction: 2 a mycocerosyl-[mycocerosic acid synthase] (MNXM164467) + a phthiocerol (MNXM740020) = a dimycocerosyl phthiocerol (MNXM166781) + 2 a holo-[mycocerosic acid synthase] (MNXM62610)
Mass and charge balanced.
Compounds:
- a mycocerosyl-[mycocerosic acid synthase] (MNXM164467; metacycM:mycocerosyl-MAS), C38H69N3O9PS*4, charge -1, SMILES [*]CCCCCCCCCCCCC[C@@H]([*])C[C@@H](C)C[C@@H](C)C[C@@H](C)C(=O)SCCNC(=O)CCNC(=O)[C@H](O)C(C)(C)COP(=O)([O-])OC[C@H](N[*])C([*])=O
- a phthiocerol (MNXM740020; metacycM:Phthiocerols), C27H54O3*2, charge 0, SMILES [*]CCCCCCCCCCCCCCC[C@@H](O)C[C@H](O)CCCC[C@H](C)[C@@H](C[*])OC
- a dimycocerosyl phthiocerol (MNXM166781; metacycM:CPD-18612), C75H142O5*6, charge 0, SMILES [*]CCCCCCCCCCCCCCC[C@H](C[C@@H](CCCC[C@H](C)[C@@H](C[*])OC)OC(=O)[C@H](C)C[C@H](C)C[C@H](C)C[C@H]([*])CCCCCCCCCCCCC[*])OC(=O)[C@H](C)C[C@H](C)C[C@H](C)C[C@H]([*])CCCCCCCCCCCCC[*]
- a holo-[mycocerosic acid synthase] (MNXM62610; metacycM:MAS), C14H25N3O8PS*2, charge -1, SMILES [*]N[C@@H](COP(=O)([O-])OCC(C)(C)[C@@H](O)C(=O)NCCC(=O)NCCS)C([*])=O
EC numbers: 2.3.1.282 (phenolphthiocerol/phthiocerol/phthiodiolone dimycocerosyl transferase)

The same reaction in each source database:
- MetaCyc RXN-17271: a phthiocerol + 2 a mycocerosyl-[mycocerosic acid synthase] => a dimycocerosyl phthiocerol + 2 a holo-[mycocerosic acid synthase]
